A drug group

Class:
- Hormonal agent

This drug group is Parathyroid hormone and parathyroid hormone-related protein analog.
KEGG drug group DG01661

Members:
- Teriparatide
- D06078  Teriparatide (USP/INN); Teriparatide (genetical recombination) (JAN); Teriparatide (genetical recombination) [Teriparatide biosimilar 1] (JAN)  <JP/US>
- D03358  Teriparatide acetate (JAN)  <JP>
- D06546  Teriparatide acetate (USAN)  <US>
- D05364  Parathyroid hormone (human) (USAN); Parathyroid hormone (INN)  <US>
- Abaloparatide
- D10885  Abaloparatide (USAN/INN)  <US>
- D11563  Abaloparatide acetate (JAN)  <JP>
- D12395  Palopegteriparatide (JAN/USAN/INN)  <JP/US>
- D05821  Semparatide acetate (USAN)
- D12805  Eneboparatide (USAN/INN)

Comment:
- ATC code: H05AA
